Enzyme: GCN2
Organism: Saccharomyces cerevisiae
Source: iPTMnet
Note: the organism is that of the substrates

Substrates (phosphorylation sites) (2):
- GCN2 (serine/threonine-protein kinase GCN2): T882 (PhosphoGRID); T887 (PhosphoGRID); T882 (UniProt); T887 (UniProt); PMID 20404097, 9528799
- SUI2 (translation initiation factor eIF2 subunit alpha): S52 (PhosphoGRID); S52 (UniProt); PMID 11756670, 1739968, 7742363, 8798780, 10733573
